Mapping the pathways of resistance to targeted therapies
PMC4609261

Automatic matches of the figure's words to Homo sapiens gene names (unchecked): HRAS, AKT1, MTOR, AR
